Hijacking a biosynthetic pathway yields a glycosyltransferase inhibitor within cells
Hijacking a biosynthetic pathway yields a glycosyltransferase inhibitor within cells. Tracey M. Gloster, et al. Nat Chem Biol. 2011 Mar;7(3):174-181. PMC3202988, F1

(a) Structures of some of the molecules used in this study (X = O or S as indicated, R = H or Ac as indicated). (b) The end product of the HBP is UDP-GlcNAc (2), the donor substrate used by OGT. The first step in the de novo pathway, where fructose-6-phosphate is converted to glutamine-6-phosphate, is catalyzed by glutamine: fructose-6-phosphate amidotransferase (GFAT). Glutamine-6-phosphate is transformed into GlcNAc-6-phosphate by acetyl-CoA:D-glucosamine-6-phosphate N-acetyltransferase (GAT). The GlcNAc salvage pathway recycles cellular GlcNAc (1), which is converted into GlcNAc-6-phosphate by GlcNAc kinase (GNK). GlcNAc-6-phosphate is converted into GlcNAc-1-phosphate by GlcNAc mutase (AGM), and then to the end product, UDP-GlcNAc, by UDP-GlcNAc pyrophosphorylase (AGX1). The endocyclic heteroatom is denoted X (O in nature and S in the synthetic compounds depicted in panel a). 5SGlcNAc (3) is converted via the salvage pathway to generate intracellular UDP-5SGlcNAc (4). Ac-5SGlcNAc (5) is deacetylated by cellular esterases.

Automatic matches of the figure's words to Homo sapiens gene names (unchecked): XS, OGA, OGT
